Phosphatidylethanolamines
Daphnia magna, Comparative Toxicogenomics Database, MeSH D010714

Effects on cell and tissue processes:
- [Atrazine affects phosphatidylethanolamine metabolic process] which results in increased abundance of Phosphatidylethanolamines, in Tissues (PMID 28542405)
- [Docosahexaenoic Acids affects phosphatidylethanolamine metabolic process] which results in increased abundance of Phosphatidylethanolamines, in Tissues (PMID 28542405)
- [Triclosan affects phosphatidylethanolamine metabolic process] which results in increased abundance of Phosphatidylethanolamines, in Tissues (PMID 28542405)
